1-methylindole
Homo sapiens, Comparative Toxicogenomics Database, MeSH C022957

1-methylindole results in increased expression of mRNA:
- ABCB1, CYP3A4, NR1I2 (PMID 32092453)
- CYP1A1, CYP1A2 (PMID 31201936)

1-methylindole results in increased expression of protein:
- CYP1A2 (PMID 31201936)

1-methylindole binds to protein:
- NR1I2 (PMID 32092453)

Interactions in context:
- 1-methylindole inhibits the reaction [Tetrachlorodibenzodioxin results in increased activity of CYP1A1 protein] (PMID 31201936)
- 1-methylindole results in increased expression of and results in increased activity of CYP1A1 protein (PMID 31201936)
- 1-methylindole promotes the reaction [NR1I2 protein binds to CYP3A4 promoter] (PMID 32092453)
- NR1I2 protein affects the reaction [1-methylindole results in increased expression of CYP3A4 mRNA] (PMID 32092453)
